# Budipine (INN)
KEGG drug D07306

Properties
- Formula: C21H27N
- Exact mass: 293.2144
- Mol weight: 293.44

Efficacy
- Antiparkinsonian

Pathways of the targets
- Neuroactive ligand-receptor interaction (hsa04080)
- Glutamatergic synapse (hsa04724)
- Dopaminergic synapse (hsa04728)

Classification
- Anatomical Therapeutic Chemical (ATC) classification > N NERVOUS SYSTEM > N04 ANTI-PARKINSON DRUGS > N04B DOPAMINERGIC AGENTS > N04BX Other dopaminergic agents > N04BX03 Budipine
- Target-based classification of drugs > Ion channels > Ligand-gated ion channels > Glutamate (ionotropic), NMDA > GRIN (NMDAR)

Comment
- ATC code: N04BX03
- Chemical structure group: DG00866

Cross-references
- CAS: 57982-78-2
- PubChem: 51091643
- LigandBox: D07306
- NIKKAJI: J14.641B
